9,10-Dihydroxystearic acid (cpd05229) in ModelSEED biochemistry

formula C18H35O4, charge -1, mass 315.0; SMILES CCCCCCCC[C@@H](O)[C@H](O)CCCCCCCC(=O)[O-]; InChIKey VACHUYIREGFMSP-IAGOWNOFSA-M

Synonyms: (9R,10R)-9,10-dihydroxyoctadecanoate; (9R,10R)-Dihydroxyoctadecanoic acid; (9R,10S)-9,10-dihydroxystearate; (9R,10S)-dihydroxystearate; 9,10-dihydroxystearate; 9R,10R-dihydroxyoctadecanoate; 9R,10R-dihydroxystearate; threo-9,10-dihydroxyoctadecanoate

KEGG C08314; MetaCyc CPD-10515; ChEBI 142837

Formed in:
- H2O + cis-9,10-Epoxystearic acid <=> 9,10-Dihydroxystearic acid (rxn16306, EC 3.3.2.-)
- H2O + (9S,10R)-epoxy-octadecanoate <=> 9,10-Dihydroxystearic acid (rxn54557)
Consumed in:
- NADPH + O2 + H+ + 9,10-Dihydroxystearic acid => H2O + NADP + 9,10,18-Trihydroxystearate (rxn16300, EC 1.14.-.-, 1.14.13.-)
- O2 + 9,10-Dihydroxystearic acid + Reduced flavin <=> H2O + H+ + Flavin + 9,10,18-Trihydroxystearate (rxn46531)